Disease: Alazami-Yuan syndrome
KEGG disease H02694
Category: Congenital malformation

Alazami-Yuan syndrome (ALYUS) is an autosomal-recessive disorder with Cornelia de Lange syndrome-like features. It is caused by homozygous mutations in TAF6, which encodes a core transcriptional regulatory pathway component.

Genes
  TAF6 (TATA-box binding protein associated factor 6)

Classification
  Human diseases in ICD-11 classification > 20 Developmental anomalies > Multiple developmental anomalies or syndromes > LD2F  Syndromes with multiple structural anomalies, without predominant body system involvement

Cross-references
  ICD-11: LD2F.1Y
  OMIM: 617126

References
  Yuan B et al. Global transcriptional disturbances underlie Cornelia de Lange syndrome and related phenotypes. J Clin Invest 125:636-51 (2015) doi:10.1172/JCI77435
  Alazami AM et al. Accelerating novel candidate gene discovery in neurogenetic disorders via whole-exome sequencing of prescreened multiplex consanguineous families. Cell Rep 10:148-61 (2015) doi:10.1016/j.celrep.2014.12.015
